3-oxo-24-ethyl-26-al-cholest-4-ene (cpd24049) in ModelSEED biochemistry

formula C29H46O2, charge 0, mass 426.0; SMILES CC[C@H](CC[C@@H](C)[C@H]1CC[C@H]2[C@@H]3CC=C4CC(=O)CC[C@]4(C)[C@H]3CC[C@]12C)C(C)C=O; InChIKey QVAWTRPDGJGTRQ-XXIXIULKSA-N

MetaCyc CPD-13798

Formed in:
- NAD + 3-oxo-24-ethyl-26-hydroxy-cholest-4-ene <=> NADH + H+ + 3-oxo-24-ethyl-26-al-cholest-4-ene (rxn23182, EC 1.1.1.-)
Consumed in:
- H2O + NAD + 3-oxo-24-ethyl-26-al-cholest-4-ene => NADH + 2 H+ + 3-oxo-24-ethyl-cholest-4-en-26-oate (rxn23181, EC 1.2.1.-)